NAD(+) biosynthesis in Bacillus cereus (strain AH187)

Class: Cofactor biosynthesis

Sub-pathway: deamido-NAD(+) from nicotinate D-ribonucleotide
Step 1 of 1: Probable nicotinate-nucleotide adenylyltransferase, gene nadD (BCAH187_A4465), UniProt B7HPN1, EC 2.7.7.18
  nicotinate beta-D-ribonucleotide + ATP + H(+) = deamido-NAD(+) + diphosphate [RHEA:22860]
  Function: Catalyzes the reversible adenylation of nicotinate mononucleotide (NaMN) to nicotinic acid adenine dinucleotide (NaAD).
  Evidence for the pathway: by sequence model

Sub-pathway: NAD(+) from deamido-NAD(+) (ammonia route)
Step 1 of 1: NH(3)-dependent NAD(+) synthetase, gene nadE (BCAH187_A2095), UniProt B7HND7, EC 6.3.1.5
  deamido-NAD(+) + NH4(+) + ATP = AMP + diphosphate + NAD(+) + H(+) [RHEA:21188]
  Evidence for the pathway: by sequence model

Sub-pathway: quinolinate from iminoaspartate
Step 1 of 1: Quinolinate synthase, gene nadA (BCAH187_A4561), UniProt B7HQI6, EC 2.5.1.72
  iminosuccinate + dihydroxyacetone phosphate => quinolinate + phosphate + 2 H2O + H(+) [RHEA:25888]
  Cofactors: [4Fe-4S] cluster
  Location: Cytoplasm
  Function: Catalyzes the condensation of iminoaspartate with dihydroxyacetone phosphate to form quinolinate.
  Evidence for the pathway: by sequence model
